Complex: High-throughput cluster 276
Organism: Saccharomyces cerevisiae S288C
Source: YHTP2008, clusters from affinity purification and mass spectrometry

Subunits:
CDC19
PYK2